# cspB

Organism: Bacillus subtilis 168
Source: DBTBS 4.1

Genes
Genes Synonyms Direction Genome position Function COG ID
cspB
- 984262..984465 COG1278K

Operon evidence: Genome analysis
Reference: Willimsky G, et al. (1992)

Promoters

Binding factor Regulation Location Absolute position Binding seq.(cis-element) Experimental evidence
ComK Unknown Downstream of cspB 984174..984207 AAAAAGCTGTTTTGCATAAGCAAAACAGCTTTTT Hamoen LW, et al. (1998): GS DP
SigA Promoter -50:+18 984567..984634 AATTTCAATAAGCAGTTGTTTTTTCTGAAGATTACTGGTAGAGTAAAGGTAATTATTTTTGTTCGAAC Willimsky G, et al. (1992): PE

Terminator

Terminator sequence Absolute position Position from stop codon Free energy [kcal/mol] Downstream of
AAAAACTGCAGGTGCAAACCTGCAGTTTTTATTTTGACAA
     >>>>>>>>    <<<<<<<<
984222..984241
21..40
-17.5
cspB
ACAAAAAAGCTGTTTTGCATAAGCAAAACAGCTTTTTTTATTAGTTT
        >>>>>>>>>>    <<<<<<<<<<
984179..984202
60..83
-16.9
cspB
